A biochemical reaction

[Equation]
Paromomycin II <=> Paromomycin

[Compounds]
- Paromomycin (C00832, C23H45N5O14)
- Paromomycin II (C17712, C23H45N5O14)

[Substrate-product pairs]
- Paromomycin / Paromomycin II (RC01780)

[Pathways]
- Neomycin, kanamycin and gentamicin biosynthesis (map00524)
- Biosynthesis of secondary metabolites (map01110)

This reaction is paromomycin-II 5'''-epimerase.
KEGG reaction R11286

[Enzymes]
- (EC 5.1.3.-)

[Orthologs]
- 5'''-epimerase (livN, parN, K20588)

[Comment]
- deduced reaction
